Reaction: H2O + Agarose <-> Neoagarotetraose + Neoagarobiose (SABIO-RK)
MetaNetX Reaction: MNXR131182

Agarivorans albus: beta-agarase (EC 3.2.1.81), P85974. Source: Purification and characterization of a novel beta-agarase, AgaA34, from Agarivorans albus YKW-34 (PMID 18071641).
  H2O + Agarose => Neoagarotetraose + Neoagarobiose; rate law Michaelis-Menten; pH 8, 40 °C; concentration(Agarose) 0.05 to 0.5 mg/ml, kcat 0.46 s^-1, Vmax 0.008817 mol s^-1 g^-1, Km(Agarose) 0.000117 M, kcat/Km(Agarose) 4000 M^-1 s^-1
Zobellia galactanivorans: beta-agarase (EC 3.2.1.81).
  H2O + Agarose => Neoagarotetraose + Neoagarobiose; rate law Michaelis-Menten; recombinant; pH 7.5, 44 °C; concentration(Agarose) 0.00015 to 0.0075, kcat 150 ± 10 s^-1, Km(Agarose) 0.002 ± 0.00015 M, concentration(unknown compound) 4.66e-09 M, kcat/Km(Agarose) 7.5e+04 ± 1e+04 M^-1 s^-1
Zobellia galactanivorans: beta-agarase (EC 3.2.1.81), agaD (D7GXG4). Source: Biochemical and structural characterization of the complex agarolytic enzyme system from the marine bacterium Zobellia galactanivorans (PMID 22778272).
  Agarose + H2O => Neoagarobiose + Neoagarotetraose; recombinant; 44 °C; kcat 248 s^-1, kcat/Km(Agarose) 4.8e+04 M^-1 s^-1, Km(Agarose) 0.0065 M, concentration(Agarose) 0.000125 to 0.0075
Zobellia galactanivorans: beta-agarase (EC 3.2.1.81), agaB (Q9RGX8). Source: The endo-beta-agarases AgaA and AgaB from the marine bacterium Zobellia galactanivorans: two paralogue enzymes with different molecular organizations and catalytic behaviours (PMID 15456406).
  Agarose + H2O => Neoagarobiose + Neoagarotetraose; rate law Michaelis-Menten; recombinant; pH 7.5, 44 °C; Km(Agarose) 0.001 ± 0.00013 M, kcat 100 ± 10 s^-1, concentration(unknown compound) 7e-09 M, concentration(Agarose) 0.00015 to 0.0075, kcat/Km(Agarose) 1.05e+05 ± 2e+04 M^-1 s^-1